Methotrexate (part 2 of 5)
Homo sapiens, Comparative Toxicogenomics Database, MeSH D008727

- Aspirin inhibits the reaction [Methotrexate results in decreased expression of BCL2 protein] (PMID 23799623)
- [Doxorubicin co-treated with Dexamethasone co-treated with Vincristine co-treated with Cytarabine co-treated with Mercaptopurine co-treated with Methotrexate co-treated with Cyclophosphamide co-treated with Enzymes and Coenzymes] results in increased expression of BCL2 protein (PMID 21182165)
- [Methotrexate co-treated with theaflavin-3,3'-digallate] results in decreased expression of BCL2 protein (PMID 34350509)
- SOD2 protein polymorphism affects the reaction [Methotrexate affects the expression of BCL2 mRNA] (PMID 25330300)
- BCL2A1 mRNA results in decreased susceptibility to Methotrexate (PMID 22753658)
- BCL2A1 mRNA results in decreased susceptibility to [Methotrexate co-treated with Antirheumatic Agents] (PMID 22753658)
- Methotrexate inhibits the reaction [Oncostatin M results in increased expression of BCL6 mRNA] (PMID 34953855)
- [Methotrexate co-treated with theaflavin-3,3'-digallate] results in decreased expression of BECN1 protein (PMID 34350509)
- [Folic Acid deficiency co-treated with Methotrexate] results in increased expression of BHLHE40 mRNA (PMID 24657277)
- [Methotrexate co-treated with CDKN1A protein] results in decreased expression of BIK mRNA (PMID 18483502)
- [Folic Acid deficiency co-treated with Methotrexate] results in increased expression of BIRC3 mRNA (PMID 24657277)
- BMP4 mRNA results in decreased susceptibility to Methotrexate (PMID 20008919)
- BNIP3 protein affects the susceptibility to Methotrexate (PMID 16217747)
- [Methotrexate co-treated with CDKN1A protein] results in decreased expression of BNIP3 mRNA (PMID 18483502)
- BRCA1 mutant form promotes the reaction [TP53 mutant form results in increased susceptibility to Methotrexate] (PMID 21875941)
- [Folic Acid deficiency co-treated with Methotrexate] results in decreased expression of BRCA1 mRNA (PMID 24657277)
- [Antirheumatic Agents co-treated with Methotrexate] results in decreased expression of BSG mRNA (PMID 23146660)
- [Antirheumatic Agents co-treated with Methotrexate] results in decreased expression of BSG protein (PMID 23146660)
- BST2 protein affects the susceptibility to Methotrexate (PMID 16217747)
- BTBD3 protein affects the susceptibility to Methotrexate (PMID 16217747)
- BTG2 mRNA affects the susceptibility to Methotrexate (PMID 22753658)
- [Folic Acid deficiency co-treated with Methotrexate] results in decreased expression of BUB1 mRNA (PMID 24657277)
- [Folic Acid deficiency co-treated with Methotrexate] results in decreased expression of BUB1B mRNA (PMID 24657277)
- C1QBP protein results in decreased susceptibility to Methotrexate (PMID 25354864)
- [Folic Acid deficiency co-treated with Methotrexate] results in increased expression of C3 mRNA (PMID 24657277)
- [Folic Acid deficiency co-treated with Methotrexate] results in increased expression of C9ORF72 mRNA (PMID 24657277)
- CALR protein affects the susceptibility to Methotrexate (PMID 16217747)
- Aspirin inhibits the reaction [Methotrexate results in decreased expression of CASP3 protein] (PMID 23799623)
- [Methotrexate co-treated with [Ferrosoferric Oxide binds to polylactide-polyethylene glycol-polylactide]] results in increased expression of CASP3 mRNA (PMID 24935781)
- [Methotrexate co-treated with [Ferrosoferric Oxide binds to polylactide-polyethylene glycol-polylactide]] results in increased expression of CASP3 protein modified form (PMID 24935781)
- [Methotrexate co-treated with theaflavin-3,3'-digallate] results in increased expression of and results in increased cleavage of and results in increased activity of CASP3 protein (PMID 34350509)
- Methotrexate results in increased expression of and results in increased cleavage of and results in increased activity of CASP3 protein (PMID 34350509)
- SOD2 protein polymorphism affects the reaction [Methotrexate results in increased expression of CASP3 mRNA] (PMID 25330300)
- SOD2 protein polymorphism affects the reaction [Methotrexate results in increased expression of CASP3 protein] (PMID 25330300)
- [Methotrexate co-treated with CDKN1A protein] results in decreased expression of CASP6 mRNA (PMID 18483502)
- ESRRA protein inhibits the reaction [Methotrexate results in increased cleavage of CASP7 protein] (PMID 24967384)
- [Methotrexate co-treated with CDKN1A protein] results in increased cleavage of CASP7 protein (PMID 18483502)
- [Methotrexate co-treated with CDKN1A protein] results in increased expression of CASP7 mRNA (PMID 18483502)
- Methotrexate results in increased expression of and results in increased cleavage of CASP8 protein (PMID 22010212)
- [Methotrexate results in increased expression of CASP8 protein] which results in increased susceptibility to Antineoplastic Agents (PMID 22010212)
- [Methotrexate results in increased expression of CASP8 protein] which results in increased susceptibility to Cyclophosphamide metabolite (PMID 22010212)
- [Methotrexate results in increased expression of CASP8 protein] which results in increased susceptibility to Dexamethasone (PMID 22010212)
- [Methotrexate results in increased expression of CASP8 protein] which results in increased susceptibility to Doxorubicin (PMID 22010212)
- SOD2 protein polymorphism affects the reaction [Methotrexate results in increased expression of CASP8 mRNA] (PMID 25330300)
- SOD2 protein polymorphism affects the reaction [Methotrexate results in increased expression of CASP8 protein] (PMID 25330300)
- TP53 protein promotes the reaction [Methotrexate results in increased expression of CASP8 mRNA] (PMID 17637740)
- TP53 protein promotes the reaction [Methotrexate results in increased expression of CASP8 protein] (PMID 17637740, 22010212)
- CASP8AP2 mRNA results in increased susceptibility to Methotrexate (PMID 22753658)
- [Methotrexate co-treated with theaflavin-3,3'-digallate] results in increased expression of and results in increased cleavage of and results in increased activity of CASP9 protein (PMID 34350509)
- Methotrexate results in increased expression of and results in increased cleavage of and results in increased activity of CASP9 protein (PMID 34350509)
- EPO protein inhibits the reaction [Methotrexate results in increased activity of CAT protein] (PMID 29069929)
- SOD2 protein polymorphism affects the reaction [Methotrexate affects the expression of CAT mRNA] (PMID 25330300)
- CAV1 mRNA affects the susceptibility to Methotrexate (PMID 22753658)
- CAV1 mRNA results in decreased susceptibility to Methotrexate (PMID 18694510)
- [Folic Acid deficiency co-treated with Methotrexate] results in decreased expression of CCBE1 mRNA (PMID 24657277)
- [Folic Acid deficiency co-treated with Methotrexate] results in decreased expression of CCDC190 mRNA (PMID 24657277)
- SB 203580 inhibits the reaction [Methotrexate results in decreased expression of CCL3 protein] (PMID 19100307)
- CCL4 mRNA results in decreased susceptibility to Methotrexate (PMID 22753658)
- CCL4 mRNA results in decreased susceptibility to [Methotrexate co-treated with Antirheumatic Agents] (PMID 22753658)
- SB 203580 affects the reaction [Methotrexate results in decreased expression of CCL4 protein] (PMID 19100307)
- SB 203580 promotes the reaction [Methotrexate results in increased expression of CCL5 protein] (PMID 19100307)
- CCN2 mRNA results in decreased susceptibility to Methotrexate (PMID 24154679)
- Aspirin inhibits the reaction [Methotrexate results in increased expression of CCNA2 protein] (PMID 23799623)
- [Folic Acid deficiency co-treated with Methotrexate] results in decreased expression of CCNA2 mRNA (PMID 24657277)
- [Folic Acid deficiency co-treated with Methotrexate] results in decreased expression of CCNB1 mRNA (PMID 24657277)
- TP53 protein inhibits the reaction [Methotrexate results in increased expression of CCNB1 protein] (PMID 19548002)
- [Folic Acid deficiency co-treated with Methotrexate] results in decreased expression of CCNB2 mRNA (PMID 24657277)
- [Hydroxychloroquine co-treated with Methotrexate co-treated with Sulfasalazine] results in decreased expression of CD14 mRNA (PMID 28863153)
- CD151 protein affects the susceptibility to Methotrexate (PMID 16217747)
- [Hydroxychloroquine co-treated with Methotrexate co-treated with Sulfasalazine] results in decreased expression of CD19 mRNA (PMID 28863153)
- [Hydroxychloroquine co-treated with Methotrexate co-treated with Sulfasalazine] results in decreased expression of CD27 mRNA (PMID 28863153)
- [Folic Acid deficiency co-treated with Methotrexate] results in increased expression of CD274 mRNA (PMID 24657277)
- CD302 protein affects the susceptibility to Methotrexate (PMID 16217747)
- [Hydroxychloroquine co-treated with Methotrexate co-treated with Sulfasalazine] results in decreased expression of CD38 mRNA (PMID 28863153)
- [Hydroxychloroquine co-treated with Methotrexate co-treated with Sulfasalazine] results in decreased expression of CD3D mRNA (PMID 28863153)
- [Hydroxychloroquine co-treated with Methotrexate co-treated with Sulfasalazine] results in decreased expression of CD74 mRNA (PMID 28863153)
- CD83 mRNA results in decreased susceptibility to [Methotrexate co-treated with Antirheumatic Agents] (PMID 22753658)
- CD99 protein affects the susceptibility to Methotrexate (PMID 16217747)
- [Folic Acid deficiency co-treated with Methotrexate] results in decreased expression of CDC20 mRNA (PMID 24657277)
- CDC34 protein affects the susceptibility to Methotrexate (PMID 16217747)
- [Folic Acid deficiency co-treated with Methotrexate] results in decreased expression of CDCA8 mRNA (PMID 24657277)
- CDH1 mRNA results in increased susceptibility to Methotrexate (PMID 18694510)
- [Folic Acid deficiency co-treated with Methotrexate] results in decreased expression of CDK1 mRNA (PMID 24657277)
- CDK2AP2 protein affects the susceptibility to Methotrexate (PMID 16217747)
- Acetylcysteine inhibits the reaction [Methotrexate results in increased expression of CDKN1A mRNA] (PMID 22183962)
- Folic Acid inhibits the reaction [Methotrexate results in increased expression of CDKN1A mRNA] (PMID 22183962)
- MAPK8 gene mutant form inhibits the reaction [Methotrexate results in increased expression of CDKN1A protein] (PMID 22183962)
- [Methotrexate co-treated with CDKN1A protein] results in decreased expression of DFFB mRNA (PMID 18483502)
- [Methotrexate co-treated with CDKN1A protein] results in decreased expression of MYD88 mRNA (PMID 18483502)
- [Methotrexate co-treated with CDKN1A protein] results in increased expression of GADD45A mRNA (PMID 18483502)
- [Methotrexate co-treated with CDKN1A protein] results in increased expression of TNFRSF9 mRNA (PMID 18483502)
- Methotrexate inhibits the reaction [TP53 protein results in increased expression of CDKN1A protein] (PMID 19548002)
- Methotrexate results in increased activity of and results in increased expression of CDKN1A protein (PMID 21624110)
- nutlin 3 promotes the reaction [Methotrexate results in increased activity of and results in increased expression of CDKN1A protein] (PMID 21624110)
- sapropterin inhibits the reaction [Methotrexate results in increased expression of CDKN1A protein] (PMID 22183962)
- TP53 affects the reaction [Methotrexate results in increased activity of and results in increased expression of CDKN1A protein] (PMID 21624110)
- TP53 affects the reaction [nutlin 3 promotes the reaction [Methotrexate results in increased activity of and results in increased expression of CDKN1A protein]] (PMID 21624110)
- TP53 protein promotes the reaction [Methotrexate results in increased expression of CDKN1A protein] (PMID 21114963)
- CDKN1B protein affects the susceptibility to Methotrexate (PMID 17217824)
- [Folic Acid deficiency co-treated with Methotrexate] results in decreased expression of CDKN3 mRNA (PMID 24657277)
- [Folic Acid deficiency co-treated with Methotrexate] results in increased expression of CEACAM1 mRNA (PMID 24657277)
- [Folic Acid deficiency co-treated with Methotrexate] results in increased expression of CEBPB mRNA (PMID 24657277)
- [Folic Acid deficiency co-treated with Methotrexate] results in decreased expression of CENPF mRNA (PMID 24657277)
- [Folic Acid deficiency co-treated with Methotrexate] results in decreased expression of CENPI mRNA (PMID 24657277)
- [Folic Acid deficiency co-treated with Methotrexate] results in decreased expression of CENPK mRNA (PMID 24657277)
- CEP57 protein affects the susceptibility to Methotrexate (PMID 16217747)
- CGA protein affects the susceptibility to Methotrexate (PMID 16217747)
- CHEK1 protein results in decreased susceptibility to Methotrexate (PMID 22484375)
- Methotrexate promotes the reaction [E2F1 protein binds to CHEK1 promoter] (PMID 22484375)
- Methotrexate results in increased expression of and results in increased phosphorylation of and results in increased activity of CHEK1 protein (PMID 22484375)
- [Folic Acid deficiency co-treated with Methotrexate] results in decreased expression of CIT mRNA (PMID 24657277)
- CIZ1 protein affects the susceptibility to Methotrexate (PMID 16217747)
- CKAP4 protein affects the susceptibility to Methotrexate (PMID 16217747)
- CKMT1B protein affects the susceptibility to Methotrexate (PMID 16217747)
- CLN3 protein affects the susceptibility to Methotrexate (PMID 16217747)
- CLPTM1 protein affects the susceptibility to Methotrexate (PMID 16217747)
- CLSTN1 protein affects the susceptibility to Methotrexate (PMID 16217747)
- CNOT3 protein affects the susceptibility to Methotrexate (PMID 16217747)
- COL15A1 mRNA results in decreased susceptibility to Methotrexate (PMID 25199881)
- COL15A1 protein affects the susceptibility to Methotrexate (PMID 16217747)
- COL1A2 mRNA results in increased susceptibility to Methotrexate (PMID 25199881)
- COL3A1 mRNA results in decreased susceptibility to Methotrexate (PMID 25199881)
- COL5A2 mRNA results in decreased susceptibility to Methotrexate (PMID 25199881)
- CPS1 protein affects the susceptibility to Methotrexate (PMID 16217747)
- CPSF1 protein affects the susceptibility to Methotrexate (PMID 16217747)
- Methotrexate promotes the reaction [CREB1 protein binds to SOD2 promoter] (PMID 25575725)
- PRKAA1 mutant form inhibits the reaction [Methotrexate results in increased phosphorylation of CREB1 protein] (PMID 25575725)
- PRKAA2 mutant form inhibits the reaction [Methotrexate results in increased phosphorylation of CREB1 protein] (PMID 25575725)
- CREB3 protein affects the susceptibility to Methotrexate (PMID 16217747)
- CST1 protein affects the susceptibility to Methotrexate (PMID 16217747)
- CST6 protein affects the susceptibility to Methotrexate (PMID 16217747)
- CSTA protein affects the susceptibility to Methotrexate (PMID 16217747)
- CTH protein affects the susceptibility to Methotrexate (PMID 16217747)
- [Hydroxychloroquine co-treated with Methotrexate co-treated with Sulfasalazine] results in decreased expression of CTLA4 mRNA (PMID 28863153)
- Methotrexate promotes the reaction [6-bromoindirubin-3'-oxime results in decreased phosphorylation of CTNNB1 protein] (PMID 19727391)
- [Hydroxychloroquine co-treated with Methotrexate co-treated with Sulfasalazine] results in decreased expression of CXCL1 mRNA (PMID 28863153)
- [Methotrexate analog binds to Lipids] which results in decreased expression of CXCL2 mRNA (PMID 24065615)
- [Folic Acid deficiency co-treated with Methotrexate] results in increased expression of CXCL8 mRNA (PMID 24657277)
- SB 203580 inhibits the reaction [Methotrexate results in increased secretion of CXCL8 protein] (PMID 19100307)
- Methotrexate inhibits the reaction [Tetrachlorodibenzodioxin results in increased activity of CYP1A2 protein] (PMID 18493746)
- Methotrexate inhibits the reaction [IFNG protein results in decreased expression of CYP27A1 mRNA] (PMID 19035488)
- Methotrexate inhibits the reaction [N-(2-cyclohexyloxy-4-nitrophenyl)methanesulfonamide results in decreased expression of CYP27A1 mRNA] (PMID 19035488)
- Methotrexate inhibits the reaction [N-(2-cyclohexyloxy-4-nitrophenyl)methanesulfonamide results in decreased expression of CYP27A1 protein] (PMID 19035488)
- ZM 241385 inhibits the reaction [Methotrexate inhibits the reaction [IFNG protein results in decreased expression of CYP27A1 mRNA]] (PMID 19035488)
- ZM 241385 inhibits the reaction [Methotrexate inhibits the reaction [N-(2-cyclohexyloxy-4-nitrophenyl)methanesulfonamide results in decreased expression of CYP27A1 mRNA]] (PMID 19035488)
- ZM 241385 inhibits the reaction [Methotrexate results in increased expression of CYP27A1 mRNA] (PMID 19035488)
- DAPK3 protein affects the susceptibility to Methotrexate (PMID 16217747)
- DBN1 protein affects the susceptibility to Methotrexate (PMID 16217747)
- DCN mRNA results in decreased susceptibility to Methotrexate (PMID 25199881)
- DCP2 protein affects the susceptibility to Methotrexate (PMID 16217747)
- [Folic Acid deficiency co-treated with Methotrexate] results in increased expression of DDIT3 mRNA (PMID 24657277)
- [Methotrexate co-treated with theaflavin-3,3'-digallate] results in increased expression of DDIT3 protein (PMID 34350509)
- [Folic Acid deficiency co-treated with Methotrexate] results in decreased expression of DEPDC1 mRNA (PMID 24657277)
- DGCR6 protein affects the susceptibility to Methotrexate (PMID 16217747)
- [DHFR 3' UTR SNP affects the expression of DHFR protein] which affects the susceptibility to Methotrexate (PMID 17686970, 17686970)
- [DHFR 3' UTR SNP affects the stability of DHFR mRNA] which affects the susceptibility to Methotrexate (PMID 17686970, 17686970)
- DHFR 3' UTR SNP affects the susceptibility to Methotrexate (PMID 17686970)
- DHFR mRNA results in decreased susceptibility to Methotrexate (PMID 18694510, 19732436)
- DHFR protein results in decreased susceptibility to Methotrexate (PMID 14679136, 28188287)
- [Folic Acid deficiency co-treated with Methotrexate] results in decreased expression of DHFR mRNA (PMID 24657277)
- Methotrexate binds to and results in decreased activity of DHFR protein (PMID 34953855)
- [[MIR125A mRNA binds to DHFR 3' UTR] which results in decreased expression of DHFR protein] which results in increased susceptibility to Methotrexate (PMID 28188287, 28188287)
- [[MIR25 mRNA binds to DHFR 3' UTR] which results in decreased expression of DHFR protein] which results in increased susceptibility to Methotrexate (PMID 28188287, 28188287)
- DHRS2 protein affects the susceptibility to Methotrexate (PMID 16217747)
- DHX15 protein affects the susceptibility to Methotrexate (PMID 16217747)
- DKK1 mRNA results in decreased susceptibility to Methotrexate (PMID 19732436)
- [Folic Acid deficiency co-treated with Methotrexate] results in decreased expression of DLGAP5 mRNA (PMID 24657277)
- DRAP1 protein affects the susceptibility to Methotrexate (PMID 16217747)
- DUSP4 protein affects the susceptibility to Methotrexate (PMID 16217747)
- [Folic Acid deficiency co-treated with Methotrexate] results in increased expression of DYRK3 mRNA (PMID 24657277)
- Methotrexate inhibits the reaction [RB1 protein binds to E2F1 protein] (PMID 22484375)
- Methotrexate promotes the reaction [E2F1 protein binds to KAT2B protein] (PMID 22484375)
- Methotrexate results in decreased methylation of and results in increased acetylation of E2F1 protein (PMID 22484375)
- EED protein affects the susceptibility to Methotrexate (PMID 16217747)
- EEF1A1 mRNA results in decreased susceptibility to Methotrexate (PMID 19732436)
- EGFL6 mRNA results in decreased susceptibility to Methotrexate (PMID 25199881)
- EIF5A protein affects the susceptibility to Methotrexate (PMID 16217747)
- ENO2 mRNA results in decreased susceptibility to Methotrexate (PMID 18694510)
- ENOSF1 protein affects the susceptibility to Methotrexate (PMID 16217747)
- [Folic Acid deficiency co-treated with Methotrexate] results in increased expression of ENTPD7 mRNA (PMID 24657277)
- EPRS1 protein affects the susceptibility to Methotrexate (PMID 16217747)
- ERBB2 protein affects the susceptibility to Methotrexate (PMID 10327070)
- [Folic Acid deficiency co-treated with Methotrexate] results in decreased expression of ERCC6L mRNA (PMID 24657277)
- [Methotrexate co-treated with theaflavin-3,3'-digallate] results in decreased expression of ERN1 mRNA (PMID 34350509)
- ESRRA protein inhibits the reaction [Methotrexate results in increased cleavage of PARP1 protein] (PMID 24967384)
- ESRRA protein inhibits the reaction [Methotrexate results in increased expression of PMAIP1 mRNA] (PMID 24967384)
- ESRRA protein inhibits the reaction [Methotrexate results in increased expression of TP53 protein] (PMID 24967384)
- ESRRA protein inhibits the reaction [Methotrexate results in increased expression of XAF1 mRNA] (PMID 24967384)
- ESRRA protein results in decreased susceptibility to Methotrexate (PMID 24967384)
- ESYT1 protein affects the susceptibility to Methotrexate (PMID 16217747)
- EVL protein affects the susceptibility to Methotrexate (PMID 16217747)
- EXOC7 protein affects the susceptibility to Methotrexate (PMID 16217747)
- F12 protein affects the susceptibility to Methotrexate (PMID 16217747)
- FADS1 protein affects the susceptibility to Methotrexate (PMID 16217747)
- FADS2 protein affects the susceptibility to Methotrexate (PMID 16217747)
- [Folic Acid deficiency co-treated with Methotrexate] results in decreased expression of FAM111B mRNA (PMID 24657277)
- FAM171A1 protein affects the susceptibility to Methotrexate (PMID 16217747)
- [Folic Acid deficiency co-treated with Methotrexate] results in decreased expression of FANCD2 mRNA (PMID 24657277)
- Aspirin inhibits the reaction [Methotrexate results in increased expression of FAS protein] (PMID 23799623)
- FBXW7 gene mutant form promotes the reaction [Methotrexate results in decreased susceptibility to Methotrexate] (PMID 17588203)
- FER protein affects the susceptibility to Methotrexate (PMID 16217747)
- FGFR1 protein affects the susceptibility to Methotrexate (PMID 16217747)
- FLRT2 protein affects the susceptibility to Methotrexate (PMID 16217747)
- FMOD protein affects the susceptibility to Methotrexate (PMID 16217747)
- FNBP1 protein affects the susceptibility to Methotrexate (PMID 16217747)
- [Folic Acid deficiency co-treated with Methotrexate] results in increased expression of FOSB mRNA (PMID 24657277)
- [Folic Acid deficiency co-treated with Methotrexate] results in decreased expression of FOXM1 mRNA (PMID 24657277)
- FOXN3 protein affects the susceptibility to Methotrexate (PMID 16217747)
- FPGS protein results in increased metabolism of Methotrexate (PMID 20072153)
- FSTL1 protein affects the susceptibility to Methotrexate (PMID 16217747)
- GAD1 protein affects the susceptibility to Methotrexate (PMID 16217747)
- [Folic Acid deficiency co-treated with Methotrexate] results in increased expression of GADD45A mRNA (PMID 24657277)
- GAMT protein affects the susceptibility to Methotrexate (PMID 16217747)
- [Folic Acid deficiency co-treated with Methotrexate] results in increased expression of GCH1 mRNA (PMID 24657277)
- GCSH protein affects the susceptibility to Methotrexate (PMID 16217747)
- [Folic Acid deficiency co-treated with Methotrexate] results in increased expression of GEM mRNA (PMID 24657277)
- GGH gene polymorphism affects the susceptibility to Methotrexate (PMID 21219404)
- [Folic Acid deficiency co-treated with Methotrexate] results in decreased expression of GINS2 mRNA (PMID 24657277)
- GNA11 protein affects the susceptibility to Methotrexate (PMID 16217747)
- GNE protein affects the susceptibility to Methotrexate (PMID 16217747)
- GNG11 protein affects the susceptibility to Methotrexate (PMID 16217747)
- GPC3 mRNA results in increased susceptibility to Methotrexate (PMID 25199881)
- SOD2 protein polymorphism affects the reaction [Methotrexate results in increased expression of GPX1 mRNA] (PMID 25330300)
- GPX2 protein affects the susceptibility to Methotrexate (PMID 16217747)
- GPX3 protein affects the susceptibility to Methotrexate (PMID 16217747)
- GRIN3B protein affects the susceptibility to Methotrexate (PMID 16217747)
- GRN protein affects the susceptibility to Methotrexate (PMID 16217747)
- Methotrexate promotes the reaction [6-bromoindirubin-3'-oxime results in increased phosphorylation of GSK3B protein] (PMID 19727391)
- GSTM1 gene polymorphism affects the susceptibility to Methotrexate (PMID 15713801)
- GSTM1 mRNA results in decreased susceptibility to Methotrexate (PMID 23675469)
- GSTM4 mRNA results in decreased susceptibility to Methotrexate (PMID 23675469)
- H1-10 protein affects the susceptibility to Methotrexate (PMID 16217747)
- [Folic Acid deficiency co-treated with Methotrexate] results in decreased expression of H1-5 mRNA (PMID 24657277)
- H2AX protein affects the susceptibility to Methotrexate (PMID 16217747)
- [Folic Acid deficiency co-treated with Methotrexate] results in decreased expression of H2BC14 mRNA (PMID 24657277)
- [Folic Acid deficiency co-treated with Methotrexate] results in decreased expression of H2BC3 mRNA (PMID 24657277)
- [Folic Acid deficiency co-treated with Methotrexate] results in decreased expression of H2BC9 mRNA (PMID 24657277)
- [Folic Acid deficiency co-treated with Methotrexate] results in decreased expression of H3C1 mRNA (PMID 24657277)
- [Folic Acid deficiency co-treated with Methotrexate] results in decreased expression of H3C11 mRNA (PMID 24657277)
- HDAC4 protein affects the susceptibility to Methotrexate (PMID 16217747)
- HDGFL3 protein affects the susceptibility to Methotrexate (PMID 16217747)
- HGS protein affects the susceptibility to Methotrexate (PMID 16217747)
- [Methotrexate co-treated with theaflavin-3,3'-digallate] results in decreased expression of HIF1A protein (PMID 34350509)
- HLA-A protein affects the susceptibility to Methotrexate (PMID 16217747)
- [Antirheumatic Agents co-treated with Methotrexate] results in decreased expression of HLA-DPB1 mRNA (PMID 16817978)
- HLA-G gene polymorphism affects the susceptibility to Methotrexate (PMID 16906016)
- HMCN1 mRNA results in increased susceptibility to Methotrexate (PMID 25199881)
- [Folic Acid deficiency co-treated with Methotrexate] results in decreased expression of HMGB2 mRNA (PMID 24657277)
- dorsomorphin inhibits the reaction [Methotrexate results in increased expression of HMOX1 mRNA] (PMID 25575725)
- PRKAA1 mutant form inhibits the reaction [Methotrexate results in increased expression of HMOX1 mRNA] (PMID 25575725)
- PRKAA2 mutant form inhibits the reaction [Methotrexate results in increased expression of HMOX1 mRNA] (PMID 25575725)
- HNRNPH1 protein affects the susceptibility to Methotrexate (PMID 16217747)
- [Methotrexate co-treated with theaflavin-3,3'-digallate] results in decreased expression of HSPA1A protein (PMID 34350509)
- [Methotrexate co-treated with theaflavin-3,3'-digallate] results in decreased expression of HSPA5 protein (PMID 34350509)
- SB 203580 inhibits the reaction [Methotrexate results in increased expression of HSPB1 protein] (PMID 19100307)
- HTRA2 mRNA affects the susceptibility to Methotrexate (PMID 22753658)
- [Methotrexate co-treated with Ionomycin co-treated with Tetradecanoylphorbol Acetate] results in increased expression of IFNG mRNA (PMID 29594315)
- IGFBP7 protein affects the susceptibility to Methotrexate (PMID 16217747)
- Methotrexate results in decreased expression of and results in decreased secretion of IL10 protein (PMID 25330300)
- SB 203580 inhibits the reaction [Methotrexate results in increased expression of IL10 protein] (PMID 19100307)
- [Hydroxychloroquine co-treated with Methotrexate co-treated with Sulfasalazine] results in decreased expression of IL10RA mRNA (PMID 28863153)
- [Folic Acid deficiency co-treated with Methotrexate] results in increased expression of IL11 mRNA (PMID 24657277)
- [Folic Acid deficiency co-treated with Methotrexate] results in increased expression of IL13RA2 mRNA (PMID 24657277)
- [Methotrexate co-treated with Glucocorticoids] results in decreased expression of IL18 mRNA (PMID 22133036)
- [Folic Acid deficiency co-treated with Methotrexate] results in increased expression of IL1A mRNA (PMID 24657277)
- Leucovorin inhibits the reaction [Methotrexate results in increased expression of IL1B mRNA] (PMID 24444433)
